Organism: Homo sapiens
Source: UniProt family, family

Members (13):
1. KRTAP10-1, KRTAP10-10, KRTAP10-11, KRTAP10-12, KRTAP10-2, KRTAP10-3, KRTAP10-4, KRTAP10-5, KRTAP10-6, KRTAP10-7, KRTAP10-8, KRTAP10-9, KRTAP29-1

Category: KRTAP type 10